# Ethanolamine kinase (EKI1, UniProt Q03764)

Organism: Saccharomyces cerevisiae S288C
EC: 2.7.1.82

## Reactions catalysed
Ethanolamine + Adenosine triphosphate => Adenosine diphosphate + Hydrogen Ion + O-Phosphoethanolamine

## Function
Catalyzes the committed step of phosphatidylethanolamine synthesis via the CDP-ethanolamine pathway. Also exhibits choline kinase activity but its preferred substrate is ethanolamine.